Gonadotropin-Releasing Hormone
Rattus norvegicus, Comparative Toxicogenomics Database, MeSH D007987

Effects on cell and tissue processes:
- [Cadmium Chloride results in decreased gonadotropin-releasing hormone binding] which results in decreased abundance of Gonadotropin-Releasing Hormone, in Testis (PMID 37972751)
